Pathway figure: Hereditary Melanoma: Update on Syndromes and Management - Emerging melanoma cancer complexes and genetic counseling
Paper: Hereditary Melanoma: Update on Syndromes and Management - Emerging melanoma cancer complexes and genetic counseling. E. Soura, et al. J Am Acad Dermatol. ;74(3):411-420. PMC4761106, F2
Candidate Homo sapiens genes, from OCR of the figure and alias matching: TF, BAP1, TERT, ACD, POT1, MITF

Caption: (a) In the BAP1 pathway, the deubiquitinase activity of BAP1 removes ubiquitin groups (Ub) from transcriptional regulators and histone 2A (H2A) thereby regulating gene expression. Inactivating mutations in BAP1 leads to loss of nuclear BAP1 activity. (b) Both telomerase (TERT) and the shelterin complex maintain normal telomeric structure. Inherited or somatic variants in the TERT promoter region recruits GABP transcription factor to the TERT promoter thereby stimulating TERT transcription. Inactivating mutations in other shelterin complex genes (e.g. POT1) can be inherited, disrupt normal telomere structure and predispose individuals to melanoma. (c) Lastly, the E318K mutation in MITF removes a normal sumoylation (Su) site in MITF thereby altering the occupancy and transcription of MITF target genes. Presumably, changes in the expression pattern of MITF target genes, which can regulate the survival and the pigment synthetic genes in melanocytes, increase melanoma risk.
